Nogales2020 - Genome-scale metabolic network of Pseudomonas putida (iJN1462) (BioModels BIOMD0000001093): Butanoate metabolism
Organism: Pseudomonas putida
13 reactions and 26 genes.
The model assigns no subsystems; reactions are grouped by the KEGG pathway of their KEGG reaction, so a group may be only a fragment of its pathway.

- (S)-3-Hydroxybutanoyl-CoA + NAD+ => Acetoacetyl-CoA + H+ + NADH in the cytosol. 3-hydroxyacyl-CoA dehydrogenase (acetoacetyl-CoA) (EC 1.1.1.35), encoded by fadB [PP_2136] or fadBA [PP_2214] or hbd [PP_3755].
- Acetoacetyl-CoA + CoA => 2 Acetyl-CoA in the cytosol. 3-ketoacyl-CoA thiolase (EC 2.3.1.9), encoded by pcaF-II [PP_2137] or PP_2215.
- 2 Acetyl-CoA <=> Acetoacetyl-CoA + CoA in the cytosol. Acetyl-CoA C-acetyltransferase (EC 2.3.1.9), encoded by fadA [PP_2051] or yqeF [PP_4636] or bktB [PP_3754].
- Maleate <=> Fumarate in the cytosol. Maleate cis trans isomerase (EC 5.2.1.1), encoded by nicE [PP_3942].
- 4-Aminobutanoate + 2-Oxoglutarate => L-Glutamate + Succinic semialdehyde in the cytosol. 4-aminobutyrate transaminase (EC 2.6.1.19), encoded by gabT [PP_0214] or PP_4108.
- H2O + NAD+ + Succinic semialdehyde => 2 H+ + NADH + Succinate in the cytosol. Succinate-semialdehyde dehydrogenase (NAD) (EC 1.2.1.16, 1.2.1.24), encoded by sad-II [PP_3151].
- H2O + NADP+ + Succinic semialdehyde => 2 H+ + NADPH + Succinate in the cytosol. Succinate-semialdehyde dehydrogenase (NADP) (EC 1.2.1.79, 1.2.1.16), encoded by gabD-I [PP_0213] or sad-I [PP_2488] or sad-II [PP_3151] or gabD-II [PP_4422].
- H+ + 2 Pyruvate => (S)-2-Acetolactate + CO2 in the cytosol. Acetolactate synthase (EC 2.2.1.6), encoded by (ilvH [PP_4679] and ilvI [PP_4680]) or PP_1157 or PP_3365.
- Butanoyl-CoA + FAD <=> Crotonoyl-CoA + FADH2 in the cytosol. Acyl-CoA dehydrogenase (butanoyl-CoA) (EC 1.3.99.3, 1.3.8.1, 1.3.99.-, 1.3.3.6, 1.3.8.7), encoded by fadE [PP_1893] or acd [PP_2216].
- (S)-3-Hydroxybutanoyl-CoA <=> Crotonoyl-CoA + H2O in the cytosol. 3-hydroxyacyl-CoA dehydratase (3-hydroxybutanoyl-CoA) (EC 4.2.1.150, 4.2.1.17, 4.2.1.55), encoded by PP_2217 or fadB [PP_2136].
- (R)-3-Hydroxybutanoate + NAD+ <=> Acetoacetate + H+ + NADH in the cytosol. 3-HYDROXYBUTYRATE-DEHYDROGENASE-RXN (EC 1.1.1.30), encoded by hbdH [PP_3073].
- Acetoacetate + Succinyl-CoA => Acetoacetyl-CoA + Succinate in the cytosol. 3-oxoacid CoA-transferase (Succinyl-CoA: acetoacetate) (EC 2.8.3.5), encoded by atoA [PP_3122] and atoB [PP_3123].
- Acetoacetate + ATP + CoA => Acetoacetyl-CoA + AMP + Diphosphate in the cytosol. Acetoacetyl-CoA:acetate CoA-transferase (EC 6.2.1.16), encoded by aacs [PP_3071].